Gadd45b in neurologic and neuropsychiatric disorders: An overview
The role of Gadd45b in neurologic and neuropsychiatric disorders: An overview. Xiao-yue Shen, et al. Front Mol Neurosci. 2022;15:1021207. PMC9606402, F5

Roles of growth arrest and DNA damage-inducible beta (Gadd45b) in cerebral ischemic disease. (A) Gadd45b-I specifically binds to MKK-7 and inhibits JNK-mediated neural death. (B) Gadd45b promotes neurogenesis and synaptic remodeling by altering the demethylation of BDNF. (C) Gadd45b decreases the release of Bcl-2 and Bax to inhibit apoptosis. (D) Gadd45b inhibits cellular autophagy by stimulating PI3K/P53 signaling pathway and suppressing the P38 signaling pathway. (E) Gadd45b may be associated with microglia polarization. (F) Gadd45b promotes axonal regeneration through the camp/PKA/CREB signaling pathway (Figure was created with BioRender.com).

Possible Homo sapiens genes, matched automatically to the figure's text: GADD45B, MTOR, BAX, BDNF, GAP43
Possible Mus musculus genes, matched automatically to the figure's text: Gadd45b, Mtor, Bax, Bdnf, Gap43
